Cytochrome c assembly in Geobacillus kaustophilus (strain HTA426)

Class: Protein modification

Member: Thiol-disulfide oxidoreductase ResA, gene resA (GK2282), UniProt Q5KXL9
  Location: Cell membrane; Single-pass type II membrane protein
  Function: Thiol-disulfide oxidoreductase which is required in disulfide reduction during c-type cytochrome synthesis. May accept reducing equivalents from CcdA, leading to breakage of disulfide bonds in apocytochrome c; following this reduction heme can be covalently attached.
  Evidence for the pathway: by sequence model
